TMEM230 (chromosome 20 open reading frame 30)
Signalling relations curated in SPIKE. Organism: Homo sapiens.

- Interacts with: ARL4D (IP) [PMID 16169070]; TMEM9 (IP) [PMID 16169070]; RPL28 (IP) [PMID 16169070]